Organism: Bacillus subtilis (strain 168)

Member: Succinate dehydrogenase cytochrome b558 subunit, gene sdhC (BSU28450), UniProt P08064
  Location: Cell membrane; Multi-pass membrane protein
  Function: Di-heme cytochrome of the succinate dehydrogenase complex.

Sub-pathway: isocitrate from oxaloacetate
Step 1 of 2: Citrate synthase 1, gene citA (BSU09440), UniProt P39119, EC 2.3.3.16
  oxaloacetate + acetyl-CoA + H2O = citrate + CoA + H(+) [RHEA:16845] PMID:8045898
  Function: Might regulate the synthesis and function of enzymes involved in later enzymatic steps of Krebs cycle. Loss in activity results in sporulation defect.
  Evidence for the pathway: experimental (PMID:8045898)
Step 1 of 2: Citrate synthase 2, gene citZ (BSU29140), UniProt P39120, EC 2.3.3.16
  oxaloacetate + acetyl-CoA + H2O = citrate + CoA + H(+) [RHEA:16845]
  Function: Might regulate the synthesis and function of enzymes involved in later enzymatic steps of Krebs cycle. Loss in activity results in sporulation defect.
Step 1 of 2: Citrate/2-methylcitrate synthase, gene mmgD (BSU24140), UniProt P45858, EC 2.3.3.-, 2.3.3.16
  propanoyl-CoA + oxaloacetate + H2O = 2-methylcitrate + CoA + H(+) [RHEA:57492] PMID:28956599
  oxaloacetate + acetyl-CoA + H2O = citrate + CoA + H(+) [RHEA:16845] PMID:28956599
  Evidence for the pathway: curator inference (PMID:28956599)
Step 2 of 2: Aconitate hydratase A, gene citB (BSU18000), UniProt P09339, EC 4.2.1.3, 4.2.1.-
  citrate = D-threo-isocitrate [RHEA:10336] PMID:23354745
  3-hydroxybutane-1,2,3-tricarboxylate = 2-methyl-cis-aconitate + H2O [RHEA:57500] PMID:28956599
  Cofactors: [4Fe-4S] cluster
  Evidence for the pathway: curator inference (PMID:23354745)

Sub-pathway: succinate from succinyl-CoA (ligase route)
Step 1 of 1: Succinate--CoA ligase [ADP-forming] subunit beta, gene sucC (BSU16090), UniProt P80886, EC 6.2.1.5
  succinyl-CoA + ADP + phosphate => succinate + ATP + CoA [RHEA:17661]
  succinyl-CoA + GDP + phosphate => GTP + succinate + CoA [RHEA:22120]
  Cofactors: Mg(2+)
  Evidence for the pathway: by sequence model
Step 1 of 1: Succinate--CoA ligase [ADP-forming] subunit alpha, gene sucD (BSU16100), UniProt P80865, EC 6.2.1.5
  succinyl-CoA + ADP + phosphate => succinate + ATP + CoA [RHEA:17661]
  succinyl-CoA + GDP + phosphate => GTP + succinate + CoA [RHEA:22120]
  Function: Succinyl-CoA synthetase functions in the citric acid cycle (TCA), coupling the hydrolysis of succinyl-CoA to the synthesis of either ATP or GTP and thus represents the only step of substrate-level phosphorylation in the TCA. The alpha subunit of the enzyme binds the substrates coenzyme A and phosphate, while succinate binding and nucleotide specificity is provided by the beta subunit.
  Evidence for the pathway: by sequence model

Sub-pathway: fumarate from succinate (bacterial route)
Step 1 of 1: Succinate dehydrogenase flavoprotein subunit, gene sdhA (BSU28440), UniProt P08065, EC 1.3.5.1
  a quinone + succinate = fumarate + a quinol [RHEA:40523]
  Cofactors: FAD
  Location: Cell membrane; Peripheral membrane protein; Cytoplasmic side. Membrane raft; Peripheral membrane protein
  Evidence for the pathway: by similarity
Step 1 of 1: Succinate dehydrogenase iron-sulfur subunit, gene sdhB (BSU28430), UniProt P08066, EC 1.3.5.1
  a quinone + succinate = fumarate + a quinol [RHEA:40523]
  Cofactors: [2Fe-2S] cluster, [3Fe-4S] cluster, [4Fe-4S] cluster

Sub-pathway: (S)-malate from fumarate
Step 1 of 1: Fumarate hydratase class II, gene fumC (BSU33040), UniProt P07343, EC 4.2.1.2
  (S)-malate = fumarate + H2O [RHEA:12460]
  Location: Cytoplasm
  Function: Involved in the TCA cycle. Catalyzes the stereospecific interconversion of fumarate to L-malate.
  Evidence for the pathway: by sequence model

Pathway: tricarboxylic acid cycle (carbohydrate metabolism) in Bacillus subtilis (strain 168).
